Text mining of the figure suggests these Homo sapiens genes: CD4, ITGAM, ITGAE, PDC

Caption: (A) DCs are located throughout the respiratory tract. They are most abundant in the nose, nasal turbinates, and trachea. As shown by the sliding scale at right, the density of lung DCs declines as one descends the respiratory tract. (B) Two subsets of cDCs are present: an intraepithelial web of CD103+ cDCs (blue) and CD11bhi cDCs (orange) in the lamina propria, together with pDCs (yellow). The alveoli are lined with type I and type II alveolar ECs (peach). AMs (purple) form the main population of resident alveolar cells, whereas neutrophils can be recruited in response to inflammatory stimulation. Both cDC subsets are present in the alveoli and migrate to the draining LNs (right), where they present antigens to CD4+ and CD8+ T cells. CD103+ cDCs are specialized in cross-priming as CD8α+ LNRDCs (red).
Paper: Lung dendritic cells at the innate-adaptive immune interface. Tracy Voss Condon, et al. J Leukoc Biol. 2011 Nov;90(5):883-895. PMC3206474, Figure 1
Pathway figure: Anatomical location and migratory pathway of lung DCs
